Organism: Escherichia coli (strain ATCC 8739 / DSM 1576 / NBRC 3972 / NCIMB 8545 / WDCM 00012 / Crooks)

Member: 8-amino-7-oxononanoate synthase, gene bioF (EcolC_2867), UniProt B1IXJ2, EC 2.3.1.47
  6-carboxyhexanoyl-[ACP] + L-alanine + H(+) = (8S)-8-amino-7-oxononanoate + holo-[ACP] + CO2 [RHEA:42288]
  Cofactors: pyridoxal 5'-phosphate
  Evidence for the pathway: by sequence model
Member: Pimeloyl-[acyl-carrier protein] methyl ester esterase, gene bioH (EcolC_0301), UniProt B1IP53, EC 3.1.1.85
  6-carboxyhexanoyl-[ACP] methyl ester + H2O = 6-carboxyhexanoyl-[ACP] + methanol + H(+) [RHEA:42700]
  Location: Cytoplasm
  Evidence for the pathway: by sequence model

Sub-pathway: biotin from 7,8-diaminononanoate
Step 2 of 2: Biotin synthase, gene bioB (EcolC_2868), UniProt B1IXJ3, EC 2.8.1.6
  (4R,5S)-dethiobiotin + (sulfur carrier)-SH + 2 reduced [2Fe-2S]-[ferredoxin] + 2 S-adenosyl-L-methionine = (sulfur carrier)-H + biotin + 2 5'-deoxyadenosine + 2 L-methionine + 2 oxidized [2Fe-2S]-[ferredoxin] [RHEA:22060]
  Cofactors: [4Fe-4S] cluster, [2Fe-2S] cluster
  Function: Catalyzes the conversion of dethiobiotin (DTB) to biotin by the insertion of a sulfur atom into dethiobiotin via a radical-based mechanism.
  Evidence for the pathway: by sequence model

Pathway: biotin biosynthesis (cofactor biosynthesis) in Escherichia coli (strain ATCC 8739 / DSM 1576 / NBRC 3972 / NCIMB 8545 / WDCM 00012 / Crooks).
